Pathway figure: Entourage: Visualizing Relationships between Biological Pathways using Contextual Subsets
Paper: Entourage: Visualizing Relationships between Biological Pathways using Contextual Subsets. Alexander Lex, et al. IEEE Trans Vis Comput Graph. ;19(12):2536-2545. PMC4196276, Fig. 5
Text mining of the figure suggests these Homo sapiens genes: EGF, SHC2, GRB2, SHE, IGF1

Caption: The path highlighted in orange (a) is extracted and presented in a top-down layout (b). The node color in this example encodes the average copy number of mapped samples, while the red bars indicate the standard deviation. The exclamation marks indicate that the mapped experimental data varies considerably. The color of the exclamation marks and the standard deviation bars encodes the dataset in which the variation occurs. In this example blue marks signal variation in mutation and green marks show variation in mRNA expression data. Notice that we show cancer data in a cancer pathway, so it is not surprising that a high number of genes are mutated.
